Biosynthesis of microginin 755, microginin 721, microginin 773, microginin 739 and 8 more in Microcystis aeruginosa LEGE 91341

Organism: Microcystis aeruginosa LEGE 91341 (NCBI taxon 1401878)
Biosynthetic class: NRPS, Type I; PKS
Locus: JADEXY010000051.1, positions 1533-26543. Evidence linking the locus to the compound: Heterologous expression
Annotation: completeness unknown, quality questionable.

Compounds
- microginin 755: C39H54ClN5O8, 755.3661 Da; class Lipopeptide; SMILES OC1=CC=C(CC(C(O)=O)NC(C2N(C(C(NC(C3CCCN3C(CC(CCCCCCC(Cl)[H])N)=O)=O)CCC4=CC=C(O)C=C4)=O)CCC2)=O)C=C1; structure evidence: MS/MS [PMID 36166626]; database ids cyanometdb:CyanoMetDB_2538, pubchem:168010282
- microginin 721: C39H55N5O8, 721.4051 Da; class Lipopeptide; SMILES OC1=CC=C(CC(C(O)=O)NC(C2N(C(C(NC(C3CCCN3C(CC(CCCCCCC([H])[H])N)=O)=O)CCC4=CC=C(O)C=C4)=O)CCC2)=O)C=C1; structure evidence: MS/MS [PMID 36166626]; database ids pubchem:168010290, cyanometdb:CyanoMetDB_2539
- microginin 773: C39H53Cl2N5O7, 773.3322 Da; class Lipopeptide; SMILES OC1=CC=C(CC(C(O)=O)NC(C2N(C(C(NC(C3CCCN3C(CC(CCCCCCC(Cl)Cl)N)=O)=O)CCC4=CC=CC=C4)=O)CCC2)=O)C=C1; structure evidence: MS/MS [PMID 36166626]; database ids pubchem:168010303, cyanometdb:CyanoMetDB_2540
- microginin 739: C39H54ClN5O7, 739.3712 Da; class Lipopeptide; SMILES OC1=CC=C(CC(C(O)=O)NC(C2N(C(C(NC(C3CCCN3C(CC(CCCCCCC(Cl)[H])N)=O)=O)CCC4=CC=CC=C4)=O)CCC2)=O)C=C1; bioactivity: other at 3.33 µg/mL; structure evidence: MS/MS [PMID 36166626]; database ids cyanometdb:CyanoMetDB_2541, pubchem:168010333
- microginin 705: C39H55N5O7, 705.4101 Da; class Lipopeptide; SMILES OC1=CC=C(CC(C(O)=O)NC(C2N(C(C(NC(C3CCCN3C(CC(CCCCCCC([H])[H])N)=O)=O)CCC4=CC=CC=C4)=O)CCC2)=O)C=C1; structure evidence: MS/MS [PMID 36166626]; database ids cyanometdb:CyanoMetDB_2542, pubchem:168010304
- microginin 803: C40H55Cl2N5O8, 803.3428 Da; class Lipopeptide; SMILES OC1=CC=C(CC(C(O)=O)NC(C2N(C(C(NC(C3CC(C)CN3C(CC(CCCCCCC(Cl)Cl)N)=O)=O)CCC4=CC=C(O)C=C4)=O)CCC2)=O)C=C1; structure evidence: MS/MS [PMID 36166626]; database ids cyanometdb:CyanoMetDB_2543, pubchem:168010286
- microginin 769: C40H56ClN5O8, 769.3817 Da; class Lipopeptide; SMILES OC1=CC=C(CC(C(O)=O)NC(C2N(C(C(NC(C3CC(C)CN3C(CC(CCCCCCC(Cl)[H])N)=O)=O)CCC4=CC=C(O)C=C4)=O)CCC2)=O)C=C1; structure evidence: MS/MS [PMID 36166626]; database ids cyanometdb:CyanoMetDB_2544, pubchem:168010399
- microginin 735: C40H57N5O8, 735.4207 Da; class Lipopeptide; SMILES OC1=CC=C(CC(C(O)=O)NC(C2N(C(C(NC(C3CC(C)CN3C(CC(CCCCCCC([H])[H])N)=O)=O)CCC4=CC=C(O)C=C4)=O)CCC2)=O)C=C1; structure evidence: MS/MS [PMID 36166626]; database ids cyanometdb:CyanoMetDB_2545, pubchem:168010396
- microginin 626: C30H44Cl2N4O6, 626.2638 Da; class Lipopeptide; SMILES OC(C1N(C(C(NC(C2CCCN2C(CC(CCCCCCC(Cl)Cl)N)=O)=O)CCC3=CC=C(O)C=C3)=O)CCC1)=O; structure evidence: MS/MS [PMID 36166626]; database ids cyanometdb:CyanoMetDB_2546, pubchem:168010367
- microginin 592: C30H45ClN4O6, 592.3028 Da; class Lipopeptide; SMILES OC(C1N(C(C(NC(C2CCCN2C(CC(CCCCCCC([H])Cl)N)=O)=O)CCC3=CC=C(O)C=C3)=O)CCC1)=O; structure evidence: MS/MS [PMID 36166626]; database ids pubchem:168010326, cyanometdb:CyanoMetDB_2547
- microginin 558: C30H46N4O6, 558.3417 Da; class Lipopeptide; SMILES OC(C1N(C(C(NC(C2CCCN2C(CC(CCCCCCC([H])[H])N)=O)=O)CCC3=CC=C(O)C=C3)=O)CCC1)=O; structure evidence: MS/MS [PMID 36166626]; database ids pubchem:168010291, cyanometdb:CyanoMetDB_2548
- microginin 789: C39H53Cl2N5O8, 789.3271 Da; class Lipopeptide; SMILES OC1=CC=C(CC(C(O)=O)NC(C2N(C(C(NC(C3CCCN3C(CC(CCCCCCC(Cl)Cl)N)=O)=O)CCC4=CC=C(O)C=C4)=O)CCC2)=O)C=C1; bioactivity: other at 1.0 micromolar; structure evidence: NMR [PMID 36166626]; database ids cyanometdb:CyanoMetDB_2537, pubchem:168010340

Genes, in cluster order
- micA (IQ234_09865, MBE8994627.1): fatty acyl-AMP ligase. predicted role: biosynthetic, additional; domain order CAL_domain
- micB (IQ234_09870, MBE8994628.1): acyl carrier protein. predicted role: biosynthetic, additional; domain order ACP
- micC (IQ234_09875, MBE8994629.1): Dimetal carboxylate halogenase
- micD (IQ234_09880, MBE8994630.1): Type I PKS/NRPS. predicted role: biosynthetic; domain order PKS_KS(Hybrid-KS) - PKS_AT - PP-binding - Aminotran_3 - Condensation_LCL - AMP-binding - PCP
- micE (IQ234_09885, MBE8994631.1): NRPS. predicted role: biosynthetic; domain order Condensation_LCL - AMP-binding - PCP
- micF (IQ234_09890, MBE8994632.1): NRPS. predicted role: biosynthetic; domain order Condensation_LCL - AMP-binding - PCP - Condensation_LCL - AMP-binding - PCP - Thioesterase
- micG (IQ234_09895, MBE8994633.1): ABC transporter ATP-binding protein. predicted role: transport

References: doi:10.26434/chemrxiv-2022-7bsz1, PMID 36166626, PMID 29206156